Relations of Homo sapiens TUBD1 in Comparative Toxicogenomics Database, through Pathway Commons

TUBD1 is affected by (-)-epigallocatechin 3-gallate [PMID 22079256]; 17beta-estradiol [PMID 19167446]; CH-223191 [PMID 29704546]; Enterolactone [PMID 19167446]; Lactic Acid [PMID 30851411]; N(alpha)-methyl-L-tryptophan [PMID 31054353]; bisphenol A [PMID 25181051, 27685785, 30816183, 32528016, 34947998, 35598803]; bortezomib [PMID 20977926]; cisplatin [PMID 27594783]; coumestrol [PMID 19167446]; cyclosporin A [PMID 20106945, 25562108]; dicrotophos [PMID 28302478]; formaldehyde [PMID 20655997]; hydrogen peroxide [PMID 18951874]; leflunomide [PMID 28988120]; methotrexate [PMID 24449571]; methylmercury chloride [PMID 28001369]; potassium chromate [PMID 22079256]; quercetin [PMID 21632981]; temozolomide [PMID 31758290]; testosterone [PMID 33359661]; theophylline [PMID 18951874]; valproic acid [PMID 25979313, 28001369, 29154799]; vorinostat [PMID 27188386].